Curated chemical-gene interactions, Comparative Toxicogenomics Database
Organism: organism not stated

The compound results in decreased activity of protein:
- AXL, CSF1R, FLT3, KIT, LCK, NTRK1 (PMID 22039836)

Compound: 4-cyano-N-(2-(1-cyclohexen-1-yl)-4-(1-((dimethylamino)acetyl)-4-piperidinyl)phenyl)-1H-imidazole-2-carboxamide (MeSH C549569)
